phosphonoacetaldehyde reductase (NADH)
EC 1.1.1.309
Class: Oxidoreductases > Acting on the CH-OH group of donors > With NAD+ or NADP+ as acceptor
Systematic name: 2-hydroxyethylphosphonate:NAD+ oxidoreductase
Also called: PhpC

[Reaction]
2-hydroxyethylphosphonate + NAD+ = phosphonoacetaldehyde + NADH + H+

[Reactions in KEGG]
2-Hydroxyethylphosphonate + NAD+ <=> Phosphonoacetaldehyde + NADH + H+ (R09478)

[Substrates]
2-hydroxyethylphosphonate; NAD+

[Products]
phosphonoacetaldehyde; NADH; H+

[Pathways]
Phosphonate and phosphinate metabolism (map00440)
Biosynthesis of various antibiotics (map00998)
Metabolic pathways (map01100)
Biosynthesis of secondary metabolites (map01110)

[Comment]
The enzyme from Streptomyces viridochromogenes catalyses a step in the biosynthesis of phosphinothricin tripeptide, the reduction of phosphonoacetaldehyde to 2-hydroxyethylphosphonate. The preferred cofactor is NADH, lower activity with NADPH [1].

[Orthologs]
phosphonoacetaldehyde reductase (phpC, K12904)

[History]
EC 1.1.1.309 created 2011

[References]
Blodgett JA et al. Unusual transformations in the biosynthesis of the antibiotic phosphinothricin tripeptide. Nat Chem Biol 3:480-5 (2007) PMID:17632514
